VAX2 (Homo sapiens): relations recorded in Comparative Toxicogenomics Database
Pathway Commons computed the links between genes from records about chemicals. Many just mean that two genes share a chemical or a treatment in the cited papers.

VAX2 has its expression controlled by PPARA [PMID 19710929].
VAX2 is affected by Arsenic [PMID 25304211]; amosite asbestos [PMID 29626692]; benzo[a]pyrene [PMID 27901495]; bisphenol A [PMID 31601247]; cadmium atom [PMID 35301059]; caffeine [PMID 35688186]; cisplatin [PMID 27392435]; coumarin [PMID 35688186]; crocidolite asbestos [PMID 29626692]; cyclosporin A [PMID 25562108]; ethylparaben [PMID 37690743]; fulvestrant [PMID 31601247]; pirinixic acid [PMID 19710929]; sodium arsenite [PMID 34032870].